sox4a (ZFIN:ZDB-GENE-030131-8290)
Organism: Danio rerio
Type: Gene Ontology causal activity model

Annotated activities:
- sox4a acts causally upstream of or within closure of optic fissure [genetic interaction: PMID 25557621]
- sox4a acts causally upstream of or within negative regulation of smoothened signaling pathway [genetic interaction: PMID 25557621]